MNXR133216: NADPH dehydrogenase

Reaction: H(+) (MNXM1) + cyclohex-2-enone (MNXM4541) + NADPH (MNXM738702) = NADP(+) (MNXM5) + cyclohexanone (MNXM835)
Mass and charge balanced.
Compounds:
- H(+) (MNXM1; mnx:PROTON), H, charge 1, SMILES [H+]
- cyclohex-2-enone (MNXM4541; chebi:15977), C6H8O, charge 0, SMILES O=C1C=CCCC1
- NADPH (MNXM738702; chebi:57783), C21H26N7O17P3, charge -4, SMILES NC(=O)C1=CN([C@@H]2O[C@H](COP(=O)([O-])OP(=O)([O-])OC[C@H]3O[C@@H](N4C=NC5=C4N=CN=C5N)[C@H](OP(=O)([O-])[O-])[C@@H]3O)[C@@H](O)[C@H]2O)C=CC1
- NADP(+) (MNXM5; chebi:58349), C21H25N7O17P3, charge -3, SMILES NC(=O)C1=CC=C[N+]([C@@H]2O[C@H](COP(=O)([O-])OP(=O)([O-])OC[C@H]3O[C@@H](N4C=NC5=C4N=CN=C5N)[C@H](OP(=O)([O-])[O-])[C@@H]3O)[C@@H](O)[C@H]2O)=C1
- cyclohexanone (MNXM835; chebi:17854), C6H10O, charge 0, SMILES O=C1CCCCC1
EC numbers: 1.6.99.1 (NADPH dehydrogenase)

The same reaction in each source database:
- Rhea 80151: cyclohex-2-enone + NADPH + H(+) = cyclohexanone + NADP(+)
- SABIO-RK 7130: H+ + NADPH + Cyclohex-2-enone = NADP+ + Cyclohexanone
